Isopentenyl diphosphate biosynthesis via DXP pathway in Parvibaculum lavamentivorans (strain DS-1 / DSM 13023 / NCIMB 13966)

Class: Isoprenoid biosynthesis

Sub-pathway: isopentenyl diphosphate from 1-deoxy-D-xylulose 5-phosphate
Step 2 of 6: Bifunctional enzyme IspD/IspF, gene ispDF (Plav_3132), UniProt A7HXV6, EC 2.7.7.60, 4.6.1.12
  2-C-methyl-D-erythritol 4-phosphate + CTP + H(+) = 4-CDP-2-C-methyl-D-erythritol + diphosphate [RHEA:13429]
  4-CDP-2-C-methyl-D-erythritol 2-phosphate = 2-C-methyl-D-erythritol 2,4-cyclic diphosphate + CMP [RHEA:23864]
  Cofactors: a divalent metal cation
  Function: Bifunctional enzyme that catalyzes the formation of 4-diphosphocytidyl-2-C-methyl-D-erythritol from CTP and 2-C-methyl-D-erythritol 4-phosphate (MEP) (IspD), and catalyzes the conversion of 4-diphosphocytidyl-2-C-methyl-D-erythritol 2-phosphate (CDP-ME2P) to 2-C-methyl-D-erythritol 2,4-cyclodiphosphate (ME-CPP) with a corresponding release of cytidine 5-monophosphate (CMP) (IspF).
  Evidence for the pathway: by sequence model
Step 3 of 6: 4-diphosphocytidyl-2-C-methyl-D-erythritol kinase, gene ispE (Plav_0721), UniProt A7HR11, EC 2.7.1.148
  4-CDP-2-C-methyl-D-erythritol + ATP = 4-CDP-2-C-methyl-D-erythritol 2-phosphate + ADP + H(+) [RHEA:18437]
  Function: Catalyzes the phosphorylation of the position 2 hydroxy group of 4-diphosphocytidyl-2C-methyl-D-erythritol.
  Evidence for the pathway: by sequence model
Step 4 of 6: Bifunctional enzyme IspD/IspF, gene ispDF (Plav_3132), UniProt A7HXV6, EC 2.7.7.60, 4.6.1.12
  2-C-methyl-D-erythritol 4-phosphate + CTP + H(+) = 4-CDP-2-C-methyl-D-erythritol + diphosphate [RHEA:13429]
  4-CDP-2-C-methyl-D-erythritol 2-phosphate = 2-C-methyl-D-erythritol 2,4-cyclic diphosphate + CMP [RHEA:23864]
  Cofactors: a divalent metal cation
  Function: Bifunctional enzyme that catalyzes the formation of 4-diphosphocytidyl-2-C-methyl-D-erythritol from CTP and 2-C-methyl-D-erythritol 4-phosphate (MEP) (IspD), and catalyzes the conversion of 4-diphosphocytidyl-2-C-methyl-D-erythritol 2-phosphate (CDP-ME2P) to 2-C-methyl-D-erythritol 2,4-cyclodiphosphate (ME-CPP) with a corresponding release of cytidine 5-monophosphate (CMP) (IspF).
  Evidence for the pathway: by sequence model
